# Protoporphyrinogen oxidase (gene PPOX, UniProt P50336, HMDBP01021, locus 1q22); also called PPO

Organism: Homo sapiens
EC: 1.3.3.4
Location: Peripheral membrane protein; Mitochondrion inner membrane; Intermembrane side
General function: Involved in catalytic activity
Specific function: Catalyzes the 6-electron oxidation of protoporphyrinogen-IX to form protoporphyrin-IX.
Domains: Amino_oxidase (PF01593)

## Reactions
reaction R03222 (experimental data)

## Pathways
Acute Intermittent Porphyria (SMP00344); Congenital Erythropoietic Porphyria (CEP) or Gunther Disease (SMP00345); Hereditary Coproporphyria (HCP) (SMP00342); Porphyria Variegata (PV) (SMP00346); Porphyrin and chlorophyll metabolism (map00860); Porphyrin Metabolism (SMP00024); protoporphyrin-IX biosynthesis

## Associated metabolites
Protoporphyrin IX; Protoporphyrinogen IX; FAD; Heme; Fe2+; Formyl-CoA; Oxygen; Water; Hydrogen peroxide

## Gene Ontology
Biological process: small molecule metabolic process; response to drug; heme biosynthetic process; protoporphyrinogen IX biosynthetic process
Cellular component: mitochondrial intermembrane space; integral to mitochondrial inner membrane; intrinsic to mitochondrial inner membrane
Function: catalytic activity; oxidoreductase activity; oxidoreductase activity, acting on the ch-ch group of donors; oxidoreductase activity, acting on the ch-ch group of donors, oxygen as acceptor; oxygen-dependent protoporphyrinogen oxidase activity
Molecular function: flavin adenine dinucleotide binding; oxygen-dependent protoporphyrinogen oxidase activity
Process: metabolic process; nitrogen compound metabolic process; tetrapyrrole metabolic process; porphyrin metabolic process; oxidation reduction; porphyrin biosynthetic process

## References
PMID 15489334, PMID 16710414, PMID 7713909, PMID 8771201, PMID 8806618, PMID 8852667, PMID 8673113, PMID 9763307